# N5-Methyl-L-glutamine
KEGG compound C03153

Properties:
* Formula: C6H12N2O3
* Exact mass: 160.0848
* Mol weight: 160.17

Reactions:
* ATP + L-Glutamate + Methylamine <=> ADP + Orthophosphate + N5-Methyl-L-glutamine (R01585, EC 6.3.4.12)

Cross-references:
* PubChem: 6041
* ChEBI: 17592
* PDB-CCD: MEQ[PDBj]
* NIKKAJI: J369.922F
